MNXR150855: reaction in the MetaNetX namespace

Reaction: 1'-hydroxyversicolorone + an oxidized flavin + H2O = a reduced flavin + O2 + (1'S,5'S)-averufin
Not balanced or not checked.
EC numbers: 1.14.14

The same reaction in each source database:
- MetaCyc RXN-9486: (1'S,5'S)-averufin + a reduced [NADPH-hemoprotein reductase] + dioxygen => hydroxyversicolorone + an oxidized [NADPH-hemoprotein reductase] + H2O
